Drug: Monobasic calcium phosphate hydrate (JP18)
KEGG drug D06391

## Properties
- Formula: 2H2PO4. Ca. H2O
- Exact mass: 251.9113
- Mol weight: 252.0678

## Efficacy
- Pharmaceutic aid (leavening)

## Classification
- Drugs listed in the Japanese Pharmacopoeia > Chemicals

## Cross-references
- PubChem: 47208048
- LigandBox: D06391
